TXNDC5 (Homo sapiens): relations recorded in Comparative Toxicogenomics Database
This database curates links between chemicals and genes. Its gene-to-gene pairs are inferred by rule, often only because both genes are linked to the same chemical, so the cited papers may not show a direct effect.

TXNDC5 has its expression controlled by FGF2 [PMID 37664457].
TXNDC5 has its state changed by OGA.
TXNDC5 is affected by 17beta-estradiol [PMID 31614463]; 2,4,6-tribromophenol [PMID 31675489]; 2,4-dibromophenyl 2,4,6-tribromophenyl ether [PMID 31675489]; 3,3',5,5'-tetrabromobisphenol A [PMID 31675489]; 4,4'-sulfonyldiphenol [PMID 34186270]; CGP 52608 [PMID 28238834]; N(alpha)-methyl-L-tryptophan [PMID 31054353]; Zinc deficiency [PMID 22171008]; aflatoxin B1 [PMID 19770486, 27153756, 32234424]; all-trans-retinoic acid [PMID 33167477]; antimycin A [PMID 33512557]; benzo[a]pyrene [PMID 19770486, 32234424]; bis(2-chloroethyl) sulfide [PMID 25102026]; bisphenol A [PMID 34186270, 35999755]; cadmium atom [PMID 35301059]; cobalt dichloride [PMID 19320972]; cyclosporin A [PMID 20106945, 21163907, 25270620]; decabromodiphenyl ether [PMID 31675489]; deguelin [PMID 33512557]; dioxygen [PMID 23326410]; enzyme inhibitor [PMID 23301498]; fenpyroximate [PMID 33512557]; ivermectin [PMID 32959892]; leptomycin B [PMID 24515801]; nitric oxide [PMID 19320461].
TXNDC5 is affected by pyrimidifen [PMID 33512557]; quinoline [PMID 18645022]; sertraline [PMID 24865413]; sodium arsenite [PMID 20050688, 24516582]; tebufenpyrad [PMID 33512557]; thifluzamide [PMID 33512557]; valproic acid [PMID 25979313].
TXNDC5 is in a complex with NR4A1; RORA.